Pathway figure: Distribution for metabolic markers of soybean oils in the isoflavonoid biosynthesis pathway, adapted from Kyoto Encyclopedia of Genes and Genomes (KEGG) database
Paper: Identification and Validation of Metabolic Markers for Adulteration Detection of Edible Oils Using Metabolic Networks. Xinjing Dou, et al. Metabolites. 2020 Mar;10(3):85. PMC7143555, F3

Caption: Distribution for metabolic markers of soybean oils in the isoflavonoid biosynthesis pathway, adapted from Kyoto Encyclopedia of Genes and Genomes (KEGG) database [].
